EC 2.7.8 (BRENDA)
BRENDA pathways: cardiolipin biosynthesis; lipid metabolism
KEGG pathways: Glycerophospholipid metabolism; Pantothenate and CoA biosynthesis; Phosphonate and phosphinate metabolism; Sphingolipid metabolism
MetaCyc pathways: 2-acetamido-4-amino-2,4,6-trideoxy-alpha-D-galactosyl-diphospho-ditrans,octacis-undecaprenol biosynthesis; alpha-dystroglycan glycosylation; archaetidylinositol biosynthesis; cardiolipin biosynthesis I; cardiolipin biosynthesis III; diacylglycerol biosynthesis (PUFA enrichment in oilseed); lipid A-core biosynthesis (P. gingivalis); phosphatidylcholine biosynthesis III; phosphatidylcholine biosynthesis IV; phosphatidylinositol biosynthesis I (bacteria); teichuronic acid biosynthesis (B. subtilis 168); type IV lipoteichoic acid biosynthesis (S. pneumoniae)